Regulator: alpha-D-glucose 6-phosphate(2-)
Type: small molecule
Organism: Homo sapiens
Identifier: CHEBI:58225

Targets:
- alpha-D-glucose 6-phosphate(2-) (small molecule) up-regulates the quantity of 6-O-phosphono-D-glucono-1,5-lactone (small molecule) as its precursor. PMID 24769394
- alpha-D-glucose 6-phosphate(2-) (small molecule) up-regulates the quantity of alpha-D-glucose 1-phosphate(2-) (small molecule) as its precursor. PMID 32898648
- alpha-D-glucose 6-phosphate(2-) (small molecule) up-regulates the quantity of α-D-glucose (small molecule) as its precursor. PMID 12093795
- alpha-D-glucose 6-phosphate(2-) (small molecule) up-regulates the quantity of β-D-fructose 6-phosphate (small molecule) as its precursor. PMID 16051738